# MAGEB2
Organism: Homo sapiens
Identifier: O15479
Protein name: Melanoma-associated antigen B2

Regulation collected from pathway and interaction resources:
- Binding partners, no direction known: FUS [HINT, IntAct, SPIKE; PMID 17353931, 32814053, 17145710]; RPL18A [HINT, SPIKE; PMID 17353931, 33961781, 17145710]; RPL23A [HINT, SPIKE; PMID 17353931, 33961781, 17145710]; RPL28 [HINT, SPIKE; PMID 17353931, 33961781, 17145710]; RPL31 [HINT, SPIKE; PMID 17353931, 33961781]; RPL35 [HINT, SPIKE; PMID 17353931, 33961781, 17145710]; RPL36 [HINT, SPIKE; PMID 17353931, 33961781]; RPS14 [HINT, SPIKE; PMID 17353931, 33961781, 17145710]; USP7 [HINT, SPIKE; PMID 17353931, 33961781, 17145710]

Intercellular roles and location: intracellular